Familial medullary thyroid carcinoma
Organism: Homo sapiens
Source: DisGeNet, disease

Members (3):
ESR2, NTRK1, RET